1-oleoyl lysophosphatidylcholine
Mus musculus, Comparative Toxicogenomics Database, MeSH C082823

Interactions in context:
- [NR5A2 gene mutant form results in increased susceptibility to Dietary Fats] which results in increased abundance of 1-oleoyl lysophosphatidylcholine (PMID 29515023)
- SMAD3 protein results in decreased abundance of 1-oleoyl lysophosphatidylcholine (PMID 23034213)

Effects on cell and tissue processes:
- [aristolochic acid I affects lipid metabolic process] which results in increased abundance of 1-oleoyl lysophosphatidylcholine, in Serum (PMID 39098565)
